MNXR168538: reaction in the MetaNetX namespace

Reaction: (5Z,8Z,11Z,14Z)-eicosatetraenoate (MNXM1107770) + H(+) (MNXM1) + 1-heptadecanoyl-sn-glycero-3-phosphoethanolamine (MNXM71495) = 1-heptadecanoyl-2-(5Z,8Z,11Z,14Z-eicosatetraenoyl)-sn-glycero-3-phosphoethanolamine (MNXM71519) + H2O (WATER)
Mass and charge balanced.

The same reaction in each source database:
- Rhea 44540: 1-heptadecanoyl-2-(5Z,8Z,11Z,14Z-eicosatetraenoyl)-sn-glycero-3-phosphoethanolamine + H2O = 1-heptadecanoyl-sn-glycero-3-phosphoethanolamine + (5Z,8Z,11Z,14Z)-eicosatetraenoate + H(+)
